Relations of Homo sapiens MED18 in Comparative Toxicogenomics Database, through Pathway Commons
Pathway Commons computed the links between genes from records about chemicals. Many just mean that two genes share a chemical or a treatment in the cited papers.

MED18 has its expression controlled by INS [PMID 28628672].
MED18 is affected by 17beta-estradiol [PMID 22574217]; 17beta-hydroxy-17-methylestra-4,9,11-trien-3-one [PMID 17010196]; 3-isobutyl-1-methyl-7H-xanthine [PMID 28628672]; 4,4'-sulfonyldiphenol [PMID 28628672]; Arsenic [PMID 21291286]; Delta(9)-tetrahydrocannabinol [PMID 29691375]; Lactic Acid [PMID 30851411]; acrylamide [PMID 32763439]; all-trans-retinoic acid [PMID 33167477]; benzo[a]pyrene [PMID 22228805, 22316170, 27901495]; benzo[a]pyrene diol epoxide I [PMID 26238291]; bis(2-ethylhexyl) phthalate [PMID 31163220]; bisphenol A [PMID 28628672]; bisphenol F [PMID 28628672]; cadmium dichloride [PMID 21457566]; dexamethasone [PMID 28628672]; indometacin [PMID 28628672]; iron dichloride [PMID 35984750]; methylarsonous acid [PMID 23487506]; silicon dioxide [PMID 25895662]; sodium arsenite [PMID 25493608, 34032870]; thimerosal [PMID 16870260]; urethane [PMID 28818685].